MNXR116922: reaction in the MetaNetX namespace

Reaction: 1-(methylsulfanyl)-8-aci-nitrooctane + an oxidized flavin + H2O = (E)-8-(methylsulfanyl)octanal oxime + a reduced flavin + O2
Not balanced or not checked.
Compounds:
- 1-(methylsulfanyl)-8-aci-nitrooctane (MNXM1105007; metacycM:CPD-12401), C9H19NO2S, charge 0, SMILES CSCCCCCCC/C=[N+](\[O-])O
- an oxidized flavin (MNXM729100; chebi:60531), C12H8N4O2*, charge -1, SMILES [*]N1C2=CC(C)=C(C)C=C2N=C2C(=O)[N-]C(=O)N=C21
- H2O (WATER; mnx:WATER), H2O, charge 0, SMILES [H]O[H]
- (E)-8-(methylsulfanyl)octanal oxime (MNXM3521; chebi:134684), C9H19NOS, charge 0, SMILES CSCCCCCCC/C=N/O
- a reduced flavin (MNXM728238; chebi:62787), C12H11N4O2*, charge 0, SMILES [*]N1C2=CC(C)=C(C)C=C2NC2=C1NC(=O)NC2=O
- O2 (MNXM735438; chebi:15379), O2, charge 0, SMILES O=O

The same reaction in each source database:
- MetaCyc RXN-11418: (E)-8-(methylsulfanyl)octanal oxime + dioxygen + a reduced [NADPH-hemoprotein reductase] => 1-(methylsulfanyl)-8-aci-nitrooctane + H2O + an oxidized [NADPH-hemoprotein reductase]
